Organism: Escherichia coli O6:H1 (strain CFT073 / ATCC 700928 / UPEC)

Sub-pathway: 5-phospho-alpha-D-ribose 1-diphosphate from D-ribose 5-phosphate (route I)
Step 1 of 1: Ribose-phosphate pyrophosphokinase, gene prs (c1665), UniProt P0A718, EC 2.7.6.1
  D-ribose 5-phosphate + ATP = 5-phospho-alpha-D-ribose 1-diphosphate + AMP + H(+) [RHEA:15609]
  Cofactors: Mg(2+)
  Location: Cytoplasm
  Function: Involved in the biosynthesis of the central metabolite phospho-alpha-D-ribosyl-1-pyrophosphate (PRPP) via the transfer of pyrophosphoryl group from ATP to 1-hydroxyl of ribose-5-phosphate (Rib-5-P).
  Evidence for the pathway: by sequence model

Pathway: 5-phospho-alpha-D-ribose 1-diphosphate biosynthesis (metabolic intermediate biosynthesis) in Escherichia coli O6:H1 (strain CFT073 / ATCC 700928 / UPEC).
